A compound

Properties
- Formula: C48H76O18
- Exact mass: 940.5032
- Mol weight: 941.10

Classification
- Phytochemical compounds > Terpenoids > Triterpenoids (C30) > Oleananes

Name of this compound: Olaxoside
KEGG compound C08962

Cross-references
- CAS: 80135-33-7
- PubChem: 11154
- ChEBI: 7736
- KNApSAcK: C00003536
- J-GLOBAL: J766.070G
